Diagram illustrating the biosynthetic pathway of omega-3 fatty acids
Role of Omega-3 Fatty Acids in the Etiology, Treatment, and Prevention of Depression: Current Status and Future Directions. Robert K. McNamara. J Nutr Intermed Metab. 2016 Sep;5:96-106. PMC5067138, F1

Diagram illustrating the biosynthetic pathway of omega-3 fatty acids. The biosynthesis of docosahexaenoic acid (DHA, 22:6n-3) from dietary α-linolenic acid (18:3n-3) requires a series of microsomal elongation (ELOVL5) and delta-5 (FADS1) and delta-6 desaturase (FADS2) mediated reactions. The final synthesis of DHA is catalyzed by β-oxidation within peroxisomes. Metabolism of DHA yields inflammation-resolving docosanoids. Preformed DHA and EPA can also be obtained directly from the diet.

Automatic matches of the figure's words to Homo sapiens gene names (unchecked): LOX
